Flurandrenolone
Mus musculus, Comparative Toxicogenomics Database, MeSH D005478

Effects on cell and tissue processes:
- Flurandrenolone promotes the reaction [INS protein results in increased establishment of protein localization to plasma membrane], in 3T3-L1 Cells (PMID 30591588)
- Flurandrenolone promotes the reaction [[INS protein results in increased establishment of protein localization to plasma membrane] which affects the localization of SLC2A4 protein], in 3T3-L1 Cells (PMID 30591588)
